2-pyridylcarboxaldehyde isonicotinoylhydrazone
Homo sapiens, Comparative Toxicogenomics Database, MeSH C404192

Interactions in context:
- 2-pyridylcarboxaldehyde isonicotinoylhydrazone inhibits the reaction [Doxorubicin promotes the reaction [Iron binds to [FTL protein binds to FTMT protein]]] (PMID 12644586)
- 2-pyridylcarboxaldehyde isonicotinoylhydrazone inhibits the reaction [Iron binds to [FTL protein binds to FTMT protein]] (PMID 12644586)
